Organism: Pseudomonas aeruginosa PAO1
Location: Unknown
General function: lipopolysaccharide transport, lipopolysaccharide export
Specific function: lipopolysaccharide binding

Protein: LptH conserved hypothetical protein (lptH, PA4460); also called yhbN